One subsystem of  (BioModels MODEL2408040003), a genome-scale metabolic model of an unnamed organism: 7 reactions and 7 genes.

1. Dihydroneopterin triphosphate pyrophosphatase, EC 6.4.1.2
   H2O + 2 Amino 4 hydroxy 6 erythro 1 2 3 trihydroxypropyl dihydropteridine triphosphate → Dihydroneopterin_monophosphate + H + Diphosphate  (nucleus)
   Genes: LdBPK_100150 or LdBPK_321620 or LdBPK_242370 or LdBPK_343280 or LdBPK_130390

2. Dihydroneopterin monophosphate dephosphorylase, EC 6.4.1.2
   H2O + Dihydroneopterin_monophosphate → 2 Amino 4 hydroxy 6 D erythro 1 2 3 trihydroxypropyl 7 8 dihydropteridine + Phosphate  (nucleus)
   Genes: LdBPK_100150 or LdBPK_242370 or LdBPK_343280 or LdBPK_321620 or LdBPK_130390

3. dihydrofolate reductase-thymidylate synthetase, EC 6.4.1.2
   Nicotinamide adenine dinucleotide phosphate + 7 8 Dihydrofolate ⇌ Nicotinamide adenine dinucleotide phosphate reduced + Folate  (cytosol)
   Genes: LdBPK_060890

4. 5,6,7,8-Tetrahydrofolate:NADP+ oxidoreductase, EC 6.4.1.2
   H + 2 Nicotinamide adenine dinucleotide phosphate reduced + Folate → 5 6 7 8 Tetrahydrofolate + 2 Nicotinamide adenine dinucleotide phosphate  (cytosol)
   Genes: LdBPK_060890

5. Tetrahydrofolate:L-glutamate gamma-ligase (ADP-forming) (Folylpolyglutamate synthetase), EC 6.3.2.17
   ATP + 5 6 7 8 Tetrahydrofolate + L_Glutamate ⇌ ADP + Phosphate + H + Tetrahydrofolyl Glu 2  (cytosol)
   Genes: LdBPK_362740

6. 5,6,7,8-Tetrahydrofolate:NAD+ oxidoreductase, EC 6.4.1.2
   H + 2 Nicotinamide adenine dinucleotide reduced + Folate → 5 6 7 8 Tetrahydrofolate + 2 Nicotinamide adenine dinucleotide  (cytosol)
   Genes: LdBPK_060890

7. dihydrofolate reductase-thymidylate synthetase, EC 6.4.1.2
   Nicotinamide adenine dinucleotide + 7 8 Dihydrofolate ⇌ Nicotinamide adenine dinucleotide reduced + Folate  (cytosol)
   Genes: LdBPK_060890

Genes: LdBPK_100150, LdBPK_242370, LdBPK_343280, LdBPK_321620, LdBPK_130390, LdBPK_060890, LdBPK_362740

Subsystem: *Folate biosynthesis